# JAG1
Organism: Homo sapiens
Protein name: Protein jagged-1

Receptors in cell-cell communication lists:
NOTCH1 (Neurogenic locus notch homolog protein 1): listed by Baccin 2019 (via LIANA), CellCall (via LIANA), CellChatDB (via LIANA), CellChatDB v2, CellPhoneDB (via LIANA), CellPhoneDB v5, CellTalkDB, Cellinker (via LIANA), ConnectomeDB2025, EMBRACE (via LIANA), HPMR (via LIANA), ICELLNET (via LIANA), ICELLNET v2, Kirouac 2010 (via LIANA), LIANA consensus, LRdb, NicheNet v1, NicheNet v2, OmniPath ligrecextra, Pavlicev 2017, Qiao 2014, Ramilowski 2015, Raredon 2019, connectomeDB2020, iTALK; NOTCH signalling; cell-cell contact; Signaling by Notch; ligand-receptor; Notch pathway; plasma membrane ligand; inferred from the human pair; literature supported; stimulation; NOTCH; PMID 22353464, 15137944, 18292500, 16921404, 7697721, 11006133, 32820046, 23086448, 21071413, 18660822, 22363130, 21820430, 18495817, 17537801, 16713569, 18988627, 10958687, 22330899, 23331499
NOTCH3 (Neurogenic locus notch homolog protein 3): listed by Baccin 2019 (via LIANA), CellCall (via LIANA), CellChatDB (via LIANA), CellChatDB v2, CellPhoneDB (via LIANA), CellPhoneDB v5, CellTalkDB, Cellinker (via LIANA), ConnectomeDB2025, EMBRACE (via LIANA), HPMR (via LIANA), ICELLNET (via LIANA), ICELLNET v2, LIANA consensus, LRdb, NicheNet v1, NicheNet v2, OmniPath ligrecextra, Pavlicev 2017, Qiao 2014, Ramilowski 2015, Raredon 2019, connectomeDB2020, iTALK; NOTCH signalling; cell-cell contact; Signaling by Notch; ligand-receptor; Notch pathway; plasma membrane ligand; literature supported; stimulation; NOTCH; PMID 22353464, 16921404, 11006133, 14714274, 12482954, 18182388, 19147503, 22330899, 18660822, 22363130, 22487239
NOTCH2 (Neurogenic locus notch homolog protein 2): listed by Baccin 2019 (via LIANA), CellCall (via LIANA), CellChatDB (via LIANA), CellChatDB v2, CellPhoneDB (via LIANA), CellPhoneDB v5, CellTalkDB, Cellinker (via LIANA), ConnectomeDB2025, HPMR (via LIANA), ICELLNET (via LIANA), ICELLNET v2, LIANA consensus, LRdb, NicheNet v1, NicheNet v2, OmniPath ligrecextra, Pavlicev 2017, Qiao 2014, Ramilowski 2015, Raredon 2019, connectomeDB2020, iTALK; NOTCH signalling; cell-cell contact; Signaling by Notch; ligand-receptor; Notch pathway; plasma membrane ligand; inferred from the human pair; literature supported; stimulation; NOTCH; PMID 22353464, 16921404, 26198319, 32196115, 32103204, 10551863, 10958687, 32820046, 21071413, 18660822, 22363130, 18988627, 22330899, 23331499
NOTCH4 (Neurogenic locus notch homolog protein 4): listed by Baccin 2019 (via LIANA), CellCall (via LIANA), CellChatDB (via LIANA), CellChatDB v2, CellPhoneDB (via LIANA), CellPhoneDB v5, CellTalkDB, Cellinker (via LIANA), ConnectomeDB2025, EMBRACE (via LIANA), ICELLNET v2, LIANA consensus, LRdb, NicheNet v1, NicheNet v2, OmniPath ligrecextra, Pavlicev 2017, Ramilowski 2015, Raredon 2019, connectomeDB2020, iTALK; NOTCH signalling; cell-cell contact; Signaling by Notch; ligand-receptor; Notch pathway; plasma membrane ligand; inferred from the human pair; literature supported; stimulation; NOTCH; PMID 22353464, 16921404, 24563863, 36044575, 29910816, 22330899, 22363130
CD46 (Membrane cofactor protein): listed by CellPhoneDB (via LIANA), CellPhoneDB v5, CellTalkDB, ConnectomeDB2025, ICELLNET v2, LIANA consensus, LRdb, NicheNet v1, NicheNet v2, OmniPath ligrecextra, connectomeDB2020; ligand-receptor; plasma membrane ligand; predicted; PMID 23086448
VASN (Vasorin): listed by CellPhoneDB v5, ICELLNET v2; ligand-receptor; PMID 35922511
LRP1 (Prolow-density lipoprotein receptor-related protein 1): listed by NicheNet v1; predicted